MNXR162711: SMSg 18 1 16 0 pchol 18 2 18 2

Reaction: N-(hexadecanoyl)-sphing-4-enine + Phosphatidyl choline(plasmodium,C18:2,C18:2) = Diacylglycerol(plasmodium,C18:2,C18:2) + N-(hexadecanoyl)-sphing-4-enine-1-phosphocholine
Not balanced or not checked.

The same reaction in each source database:
- BiGG SMSg_18_1_16_0_pchol_18_2_18_2 (SMSg 18 1 16 0 pchol 18 2 18 2): N-(hexadecanoyl)-sphing-4-enine-1-phosphocholine + Diacylglycerol(plasmodium,C18:2,C18:2) = N-(hexadecanoyl)-sphing-4-enine + Phosphatidyl choline(plasmodium,C18:2,C18:2)
